Organism: Homo sapiens

Ligands in cell-cell communication lists:
1. MMP2 (72 kDa type IV collagenase): listed by CellChatDB v2; MMP signalling; cell-cell contact; PMID 29986882

Receptor: MMP14+ITGAV+ITGB3